Thiamine diphosphate biosynthesis in Colwellia psychrerythraea (strain 34H / ATCC BAA-681) (Vibrio psychroerythus)

Class: Cofactor biosynthesis

Member: Phosphomethylpyrimidine synthase, gene thiC (CPS_0250), UniProt Q48A96, EC 4.1.99.17
  5-amino-1-(5-phospho-beta-D-ribosyl)imidazole + S-adenosyl-L-methionine = 4-amino-2-methyl-5-(phosphooxymethyl)pyrimidine + CO + 5'-deoxyadenosine + formate + L-methionine + 3 H(+) [RHEA:24840]
  Cofactors: [4Fe-4S] cluster
  Function: Catalyzes the synthesis of the hydroxymethylpyrimidine phosphate (HMP-P) moiety of thiamine from aminoimidazole ribotide (AIR) in a radical S-adenosyl-L-methionine (SAM)-dependent reaction.
  Evidence for the pathway: by sequence model
Member: Thiazole synthase, gene thiG (CPS_0253), UniProt Q48A93, EC 2.8.1.10
  [ThiS sulfur-carrier protein]-C-terminal-Gly-aminoethanethioate + 2-iminoacetate + 1-deoxy-D-xylulose 5-phosphate = [ThiS sulfur-carrier protein]-C-terminal Gly-Gly + 2-[(2R,5Z)-2-carboxy-4-methylthiazol-5(2H)-ylidene]ethyl phosphate + 2 H2O + H(+) [RHEA:26297]
  Location: Cytoplasm
  Function: Catalyzes the rearrangement of 1-deoxy-D-xylulose 5-phosphate (DXP) to produce the thiazole phosphate moiety of thiamine. Sulfur is provided by the thiocarboxylate moiety of the carrier protein ThiS. In vitro, sulfur can be provided by H(2)S.
  Evidence for the pathway: by sequence model
Member: tRNA sulfurtransferase, gene thiI (CPS_1094), UniProt Q487C7, EC 2.8.1.4
  [ThiI sulfur-carrier protein]-S-sulfanyl-L-cysteine + a uridine in tRNA + 2 reduced [2Fe-2S]-[ferredoxin] + ATP + H(+) = [ThiI sulfur-carrier protein]-L-cysteine + a 4-thiouridine in tRNA + 2 oxidized [2Fe-2S]-[ferredoxin] + AMP + diphosphate [RHEA:24176]
  [ThiS sulfur-carrier protein]-C-terminal Gly-Gly-AMP + S-sulfanyl-L-cysteinyl-[cysteine desulfurase] + AH2 = [ThiS sulfur-carrier protein]-C-terminal-Gly-aminoethanethioate + L-cysteinyl-[cysteine desulfurase] + A + AMP + 2 H(+) [RHEA:43340]
  Location: Cytoplasm
  Evidence for the pathway: by sequence model
